Curated chemical-gene interactions, Comparative Toxicogenomics Database
Organism: Rodentia

Interactions in context:
- the compound inhibits the reaction [Pregnenolone Carbonitrile results in increased expression of CYP3A2 mRNA] (PMID 21402137)

Compound: N-Methyl-3,4-methylenedioxyamphetamine (MeSH D018817)
